TRIM31
Organism: Homo sapiens
Identifier: Q9BZY9
Protein name: E3 ubiquitin-protein ligase TRIM31

Regulation collected from pathway and interaction resources:
- BIRC6+RPS27A complex activates TRIM31 [SIGNOR; PMID 34199813]
- BIRC6+UBA52 complex activates TRIM31 [SIGNOR; PMID 34199813]
- BIRC6+UBB complex activates TRIM31 [SIGNOR; PMID 34199813]
- BIRC6+UBC complex activates TRIM31 [SIGNOR; PMID 34199813]
- RPS27A+UBE2A complex activates TRIM31 [SIGNOR; PMID 34199813]
- RPS27A+UBE2B complex activates TRIM31 [SIGNOR; PMID 34199813]
- RPS27A+UBE2C complex activates TRIM31 [SIGNOR; PMID 34199813]
- RPS27A+UBE2D1 complex activates TRIM31 [SIGNOR; PMID 34199813]
- RPS27A+UBE2D2 complex activates TRIM31 [SIGNOR; PMID 34199813]
- RPS27A+UBE2D3 complex activates TRIM31 [SIGNOR; PMID 34199813]
- RPS27A+UBE2D4 complex activates TRIM31 [SIGNOR; PMID 34199813]
- RPS27A+UBE2E1 complex activates TRIM31 [SIGNOR; PMID 34199813]
- RPS27A+UBE2E2 complex activates TRIM31 [SIGNOR; PMID 34199813]
- RPS27A+UBE2E3 complex activates TRIM31 [SIGNOR; PMID 34199813]
- RPS27A+UBE2G1 complex activates TRIM31 [SIGNOR; PMID 34199813]
- RPS27A+UBE2G2 complex activates TRIM31 [SIGNOR; PMID 34199813]
- RPS27A+UBE2H complex activates TRIM31 [SIGNOR; PMID 34199813]
- RPS27A+UBE2I complex activates TRIM31 [SIGNOR; PMID 34199813]
- RPS27A+UBE2J1 complex activates TRIM31 [SIGNOR; PMID 34199813]
- RPS27A+UBE2J2 complex activates TRIM31 [SIGNOR; PMID 34199813]
- RPS27A+UBE2K complex activates TRIM31 [SIGNOR; PMID 34199813]
- RPS27A+UBE2L3 complex activates TRIM31 [SIGNOR; PMID 34199813]
- RPS27A+UBE2L5 complex activates TRIM31 [SIGNOR; PMID 34199813]
- RPS27A+UBE2L6 complex activates TRIM31 [SIGNOR; PMID 34199813]
- RPS27A+UBE2M complex activates TRIM31 [SIGNOR; PMID 34199813]
- RPS27A+UBE2N complex activates TRIM31 [SIGNOR; PMID 34199813]
- RPS27A+UBE2NL complex activates TRIM31 [SIGNOR; PMID 34199813]
- RPS27A+UBE2Q1 complex activates TRIM31 [SIGNOR; PMID 34199813]
- RPS27A+UBE2Q2 complex activates TRIM31 [SIGNOR; PMID 34199813]
- RPS27A+UBE2R2 complex activates TRIM31 [SIGNOR; PMID 34199813]
- RPS27A+UBE2S complex activates TRIM31 [SIGNOR; PMID 34199813]
- RPS27A+UBE2T complex activates TRIM31 [SIGNOR; PMID 34199813]
- RPS27A+UBE2U complex activates TRIM31 [SIGNOR; PMID 34199813]
- RPS27A+UBE2V1 complex activates TRIM31 [SIGNOR; PMID 34199813]
- RPS27A+UBE2V2 complex activates TRIM31 [SIGNOR; PMID 34199813]
- RPS27A+UBE2W complex activates TRIM31 [SIGNOR; PMID 34199813]
- RPS27A+UBE2Z complex activates TRIM31 [SIGNOR; PMID 34199813]
- UBA52+UBE2A complex activates TRIM31 [SIGNOR; PMID 34199813]
- UBA52+UBE2B complex activates TRIM31 [SIGNOR; PMID 34199813]
- UBA52+UBE2C complex activates TRIM31 [SIGNOR; PMID 34199813]
- UBA52+UBE2D1 complex activates TRIM31 [SIGNOR; PMID 34199813]
- UBA52+UBE2D2 complex activates TRIM31 [SIGNOR; PMID 34199813]
- UBA52+UBE2D3 complex activates TRIM31 [SIGNOR; PMID 34199813]
- UBA52+UBE2D4 complex activates TRIM31 [SIGNOR; PMID 34199813]
- UBA52+UBE2E1 complex activates TRIM31 [SIGNOR; PMID 34199813]
- UBA52+UBE2E2 complex activates TRIM31 [SIGNOR; PMID 34199813]
- UBA52+UBE2E3 complex activates TRIM31 [SIGNOR; PMID 34199813]
- UBA52+UBE2G1 complex activates TRIM31 [SIGNOR; PMID 34199813]
- UBA52+UBE2G2 complex activates TRIM31 [SIGNOR; PMID 34199813]
- UBA52+UBE2H complex activates TRIM31 [SIGNOR; PMID 34199813]
- UBA52+UBE2I complex activates TRIM31 [SIGNOR; PMID 34199813]
- UBA52+UBE2J1 complex activates TRIM31 [SIGNOR; PMID 34199813]
- UBA52+UBE2J2 complex activates TRIM31 [SIGNOR; PMID 34199813]
- UBA52+UBE2K complex activates TRIM31 [SIGNOR; PMID 34199813]
- UBA52+UBE2L3 complex activates TRIM31 [SIGNOR; PMID 34199813]
- UBA52+UBE2L5 complex activates TRIM31 [SIGNOR; PMID 34199813]
- UBA52+UBE2L6 complex activates TRIM31 [SIGNOR; PMID 34199813]
- UBA52+UBE2M complex activates TRIM31 [SIGNOR; PMID 34199813]
- UBA52+UBE2N complex activates TRIM31 [SIGNOR; PMID 34199813]
- UBA52+UBE2NL complex activates TRIM31 [SIGNOR; PMID 34199813]
- UBA52+UBE2Q1 complex activates TRIM31 [SIGNOR; PMID 34199813]
- UBA52+UBE2Q2 complex activates TRIM31 [SIGNOR; PMID 34199813]
- UBA52+UBE2R2 complex activates TRIM31 [SIGNOR; PMID 34199813]
- UBA52+UBE2S complex activates TRIM31 [SIGNOR; PMID 34199813]
- UBA52+UBE2T complex activates TRIM31 [SIGNOR; PMID 34199813]
- UBA52+UBE2U complex activates TRIM31 [SIGNOR; PMID 34199813]
- UBA52+UBE2V1 complex activates TRIM31 [SIGNOR; PMID 34199813]
- UBA52+UBE2V2 complex activates TRIM31 [SIGNOR; PMID 34199813]
- UBA52+UBE2W complex activates TRIM31 [SIGNOR; PMID 34199813]
- UBA52+UBE2Z complex activates TRIM31 [SIGNOR; PMID 34199813]
- UBB+UBE2A complex activates TRIM31 [SIGNOR; PMID 34199813]
- UBB+UBE2B complex activates TRIM31 [SIGNOR; PMID 34199813]
- UBB+UBE2C complex activates TRIM31 [SIGNOR; PMID 34199813]
- UBB+UBE2D1 complex activates TRIM31 [SIGNOR; PMID 34199813]
- UBB+UBE2D2 complex activates TRIM31 [SIGNOR; PMID 34199813]
- UBB+UBE2D3 complex activates TRIM31 [SIGNOR; PMID 34199813]
- UBB+UBE2D4 complex activates TRIM31 [SIGNOR; PMID 34199813]
- UBB+UBE2E1 complex activates TRIM31 [SIGNOR; PMID 34199813]
- UBB+UBE2E2 complex activates TRIM31 [SIGNOR; PMID 34199813]
- UBB+UBE2E3 complex activates TRIM31 [SIGNOR; PMID 34199813]
- UBB+UBE2G1 complex activates TRIM31 [SIGNOR; PMID 34199813]
- UBB+UBE2G2 complex activates TRIM31 [SIGNOR; PMID 34199813]
- UBB+UBE2H complex activates TRIM31 [SIGNOR; PMID 34199813]
- UBB+UBE2I complex activates TRIM31 [SIGNOR; PMID 34199813]
- UBB+UBE2J1 complex activates TRIM31 [SIGNOR; PMID 34199813]
- UBB+UBE2J2 complex activates TRIM31 [SIGNOR; PMID 34199813]
- UBB+UBE2K complex activates TRIM31 [SIGNOR; PMID 34199813]
- UBB+UBE2L3 complex activates TRIM31 [SIGNOR; PMID 34199813]
- UBB+UBE2L5 complex activates TRIM31 [SIGNOR; PMID 34199813]
- UBB+UBE2L6 complex activates TRIM31 [SIGNOR; PMID 34199813]
- UBB+UBE2M complex activates TRIM31 [SIGNOR; PMID 34199813]
- UBB+UBE2N complex activates TRIM31 [SIGNOR; PMID 34199813]
- UBB+UBE2NL complex activates TRIM31 [SIGNOR; PMID 34199813]
- UBB+UBE2Q1 complex activates TRIM31 [SIGNOR; PMID 34199813]
- UBB+UBE2Q2 complex activates TRIM31 [SIGNOR; PMID 34199813]
- UBB+UBE2R2 complex activates TRIM31 [SIGNOR; PMID 34199813]
- UBB+UBE2S complex activates TRIM31 [SIGNOR; PMID 34199813]
- UBB+UBE2T complex activates TRIM31 [SIGNOR; PMID 34199813]
- UBB+UBE2U complex activates TRIM31 [SIGNOR; PMID 34199813]
- UBB+UBE2V1 complex activates TRIM31 [SIGNOR; PMID 34199813]
- UBB+UBE2V2 complex activates TRIM31 [SIGNOR; PMID 34199813]
- UBB+UBE2W complex activates TRIM31 [SIGNOR; PMID 34199813]
- UBB+UBE2Z complex activates TRIM31 [SIGNOR; PMID 34199813]
- UBC+UBE2A complex activates TRIM31 [SIGNOR; PMID 34199813]
- UBC+UBE2B complex activates TRIM31 [SIGNOR; PMID 34199813]
- UBC+UBE2C complex activates TRIM31 [SIGNOR; PMID 34199813]
- UBC+UBE2D1 complex activates TRIM31 [SIGNOR; PMID 34199813]
- UBC+UBE2D2 complex activates TRIM31 [SIGNOR; PMID 34199813]
- UBC+UBE2D3 complex activates TRIM31 [SIGNOR; PMID 34199813]
- UBC+UBE2D4 complex activates TRIM31 [SIGNOR; PMID 34199813]
- UBC+UBE2E1 complex activates TRIM31 [SIGNOR; PMID 34199813]
- UBC+UBE2E2 complex activates TRIM31 [SIGNOR; PMID 34199813]
- UBC+UBE2E3 complex activates TRIM31 [SIGNOR; PMID 34199813]
- UBC+UBE2G1 complex activates TRIM31 [SIGNOR; PMID 34199813]
- UBC+UBE2G2 complex activates TRIM31 [SIGNOR; PMID 34199813]
- UBC+UBE2H complex activates TRIM31 [SIGNOR; PMID 34199813]
- UBC+UBE2I complex activates TRIM31 [SIGNOR; PMID 34199813]
- UBC+UBE2J1 complex activates TRIM31 [SIGNOR; PMID 34199813]
- UBC+UBE2J2 complex activates TRIM31 [SIGNOR; PMID 34199813]
- UBC+UBE2K complex activates TRIM31 [SIGNOR; PMID 34199813]
- UBC+UBE2L3 complex activates TRIM31 [SIGNOR; PMID 34199813]
- UBC+UBE2L5 complex activates TRIM31 [SIGNOR; PMID 34199813]
- UBC+UBE2L6 complex activates TRIM31 [SIGNOR; PMID 34199813]
- UBC+UBE2M complex activates TRIM31 [SIGNOR; PMID 34199813]
- UBC+UBE2N complex activates TRIM31 [SIGNOR; PMID 34199813]
- UBC+UBE2NL complex activates TRIM31 [SIGNOR; PMID 34199813]
- UBC+UBE2Q1 complex activates TRIM31 [SIGNOR; PMID 34199813]
- UBC+UBE2Q2 complex activates TRIM31 [SIGNOR; PMID 34199813]
- UBC+UBE2R2 complex activates TRIM31 [SIGNOR; PMID 34199813]
- UBC+UBE2S complex activates TRIM31 [SIGNOR; PMID 34199813]
- UBC+UBE2T complex activates TRIM31 [SIGNOR; PMID 34199813]
- UBC+UBE2U complex activates TRIM31 [SIGNOR; PMID 34199813]
- UBC+UBE2V1 complex activates TRIM31 [SIGNOR; PMID 34199813]
- UBC+UBE2V2 complex activates TRIM31 [SIGNOR; PMID 34199813]
- UBC+UBE2W complex activates TRIM31 [SIGNOR; PMID 34199813]
- UBC+UBE2Z complex activates TRIM31 [SIGNOR; PMID 34199813]
- Binding partners, no direction known: MAGEA1 [HINT, HPRD, IntAct, Lit-BM-17, SPIKE; PMID 25590999, 16189514, 25416956]; TRAF2 [HPRD, SPIKE; PMID 16189514, 16713569]; UBE2D1 [HINT, Lit-BM-17, SPIKE; PMID 21143188, 27929086, 34016972, 34650049, 35217669, 19549727]; UBE2D2 [HINT, Lit-BM-17, SPIKE; PMID 21143188, 19549727]; UBE2D3 [HINT, Lit-BM-17, SPIKE; PMID 21143188, 34584221, 19549727]; UBE2K [HuRI, IntAct; PMID 32296183, 32814053]

Intercellular roles and location: intracellular